MNXR205071: reaction in the MetaNetX namespace

Reaction: docosa-4,7,10,13,16-pentaenoic acid (MNXM1560581) [side 1] + H(+) (MNXM1) [side 2] + ADP (MNXM40333) [side 2] + phosphate (MNXM9) [side 2] = docosa-4,7,10,13,16-pentaenoic acid (MNXM1560581) [side 2] + ATP (MNXM3) [side 2] + H2O (WATER) [side 2]
Mass and charge balanced. Transport between compartments.
Compounds:
- docosa-4,7,10,13,16-pentaenoic acid (MNXM1560581; vmhM:dcsptn1), C22H33O2, charge -1, SMILES CCCCC/C=C/C/C=C\C/C=C\C/C=C\C/C=C\CCC(=O)[O-]
- H(+) (MNXM1; mnx:PROTON), H, charge 1, SMILES [H+]
- ADP (MNXM40333; chebi:456216), C10H12N5O10P2, charge -3, SMILES NC1=NC=NC2=C1N=CN2[C@@H]1O[C@H](COP(=O)([O-])OP(=O)([O-])[O-])[C@@H](O)[C@H]1O
- phosphate (MNXM9; chebi:43474), HO4P, charge -2, SMILES [H]OP(=O)([O-])[O-]
- ATP (MNXM3; chebi:30616), C10H12N5O13P3, charge -4, SMILES NC1=NC=NC2=C1N=CN2[C@@H]1O[C@H](COP(=O)([O-])OP(=O)([O-])OP(=O)([O-])[O-])[C@@H](O)[C@H]1O
- H2O (WATER; mnx:WATER), H2O, charge 0, SMILES [H]O[H]

The same reaction in each source database:
- VMH HMR_0427: Water [cytosol] + ATP [cytosol] + docosa-4,7,10,13,16-pentaenoic acid [cytosol] => h [cytosol] + ADP [cytosol] + hydrogenphosphate [cytosol] + docosa-4,7,10,13,16-pentaenoic acid [extracellular]
